OptFlux repository model iCyn731: Flavonoid biosynthesis
Organism: an organism that the file does not name
7 reactions and 1 gene.
The model file names no subsystems; reactions are grouped by the subsystem or pathway that their identifiers have in BiGG, VMH, KEGG or MetaCyc, so a group may be only a fragment of its pathway.

1. (2S)-flavan-4-ol:NADP+ 4-oxidoreductase, EC 1.1.1.219
   H+ + NADPH + Naringenin <=> NADP + Apiforol  (cytosol)
   Genes: Cyan7425_5153

2. leucodelphinidin:NADP+ 4-oxidoreductase, EC 1.1.1.219
   NADP + Leucodelphinidin <=> H+ + NADPH + Ampelopsin  (cytosol)
   Genes: Cyan7425_5153

3. (2S)-flavan-4-ol:NADP+ 4-oxidoreductase, EC 1.1.1.219
   NADP + Luteoforol <=> H+ + NADPH + Eriodictyol  (cytosol)
   Genes: Cyan7425_5153

4. leucocyanidin:NADP+ 4-oxidoreductase, EC 1.1.1.219
   NADP + Resivit <=> H+ + NADPH + Taxifolin  (cytosol)
   Genes: Cyan7425_5153

5. cis-3,4-leucopelargonidin:NADP+ 4-oxidoreductase, EC 1.1.1.219
   NADP + cis-3,4-Leucopelargonidin <=> H+ + NADPH + Aromadendrin  (cytosol)
   Genes: Cyan7425_5153

6. 5-deoxyleucopelargonidin:NADP+ 4-oxidoreductase, EC 1.1.1.219
   NADP + 5-Deoxyleucopelargonidin <=> H+ + NADPH + Garbanzol  (cytosol)
   Genes: Cyan7425_5153

7. 5-deoxyleucocyanidin:NADP+ 4-oxidoreductase, EC 1.1.1.219
   NADP + Fisetinin-3,4-diol <=> H+ + NADPH + Fustin  (cytosol)
   Genes: Cyan7425_5153